Pathway figure: Using the String database to analyze protein interactions
Paper: Neurodegenerative diseases and neuroinflammation-induced apoptosis. Shi Huang, et al. Open Life Sci. 2025;20(1). PMC11868719, F1
Possible Homo sapiens genes, matched automatically to the figure's text: MT1A, MBL2, VDR, FOXO3, TLR6, RYBP, RFWD3, TK1, PHB1, RUVBL1, AXIN1, HINFP, LY96, TLR4, HMGB1, SAFB, PML, CEBPZ, TICAM2, HTT, NOC2L, NPM1, VRK1, NOX4, TIRAP, CEBPB, DVL2, NUMB, TCEAL1, PTK2, KMT2E, UCHL1, TXN, STAP2, HDAC1, SMYD2, ETS2, PPIF, MED1, PEX26, MCM4, SIRT1, RING1, USP11, RCHY1, PARP1, SCML2, ZNF76, NR0B2, FADD, CREBBP, TP53, CUL9, HUWE1, PIK3R3, NUCLEOLIN, IRAK4, TLR2, TPT1, SREBF2, ACD, SMAD3, YWHAZ, UBC, EP300, MAGEB18, TRIM24, PBK, CXXC1, ZNF35, SIAH1, RNF2, MDM2, TCF4, SFN, UHRF2, SPOP, GMPS, NCOR2, PIN1, PLK1, TBCB, AIMP2, BCR, DAXX, MDM4, NFYB, COP1, TP53BP1, RNF4, PCGF2, SPOPL, MAL, PPP3R1, PPP2CA, MAGEC2, GTF2H1, HSPB1, PIAS2, TMPO, MAGEA2B, NUAK1, PLEKHO1, BAD, PHLDB2, SPNS1, DUSP26, SUMO1, BRD7, ZNF420, CHEK2, WRN, SOX4, BECN1, BBC3, UVRAG, BCL2, PSME3, BCL2L2, PYCARD, PMAIP1, BAK1, BCAP31, TOE1, SNCA, BAX, CISD2, BID, BCLAF1, APP, MCL1, SOD1, SP1, TP63, PRKAB2, RPS3

Caption: Using the String database to analyze protein interactions. TLR4 can regulate apoptosis-related proteins such as Bcl-2 and Bax through MYD88. Additionally, the P53 gene can directly regulate the TLR4 signaling pathway, as well as regulate Bcl-2 and Bax
